Organism: Mus musculus

Ligands in cell-cell communication lists:
Gnai2 (Guanine nucleotide-binding protein G(i) subunit alpha-2): listed by Cain 2020, LIANA mouse consensus, OmniPath ligrecextra, Skelly 2018; PMID 32196115
Agt (Angiotensinogen): listed by NicheNet v1; predicted
Apln (Apelin): listed by NicheNet v1; predicted
Ccl19 (C-C motif chemokine 19): listed by NicheNet v1; predicted
Ccl20 (C-C motif chemokine 20): listed by NicheNet v1; predicted
Ccl21a (C-C motif chemokine 21a): listed by NicheNet v1; predicted
Ccl25 (C-C motif chemokine 25): listed by NicheNet v1; predicted
Ccl28 (C-C motif chemokine 28): listed by NicheNet v1; predicted
Ccl5 (C-C motif chemokine 5): listed by NicheNet v1; predicted
Cort (Cortistatin): listed by NicheNet v1; predicted
Cxcl1 (Growth-regulated alpha protein): listed by NicheNet v1; predicted
Cxcl10 (C-X-C motif chemokine 10): listed by NicheNet v1; predicted
Cxcl11 (C-X-C motif chemokine 11): listed by NicheNet v1; predicted
Cxcl12 (Stromal cell-derived factor 1): listed by NicheNet v1; predicted
Cxcl13 (C-X-C motif chemokine 13): listed by NicheNet v1; predicted
Cxcl16 (C-X-C motif chemokine 16): listed by NicheNet v1; predicted
Cxcl2 (C-X-C motif chemokine 2): listed by NicheNet v1; predicted
Cxcl5 (C-X-C motif chemokine 5): listed by NicheNet v1; predicted
Cxcl9 (C-X-C motif chemokine 9): listed by NicheNet v1; predicted
Gal (Galanin peptides): listed by NicheNet v1; predicted
Gm13306: listed by NicheNet v1; predicted
Hc: listed by NicheNet v1; predicted
Insl5 (Insulin-like peptide INSL5): listed by NicheNet v1; predicted
Npy (Pro-neuropeptide Y): listed by NicheNet v1; predicted
Pdyn (Proenkephalin-B): listed by NicheNet v1; predicted
Penk (Proenkephalin-A): listed by NicheNet v1; predicted
Pf4 (Platelet factor 4): listed by NicheNet v1; predicted
Pmch (Pro-MCH): listed by NicheNet v1; predicted
Pnoc (Prepronociceptin): listed by NicheNet v1; predicted
Pomc (Pro-opiomelanocortin): listed by NicheNet v1; predicted
Ppbp: listed by NicheNet v1; predicted
Ppy (Pancreatic polypeptide prohormone): listed by NicheNet v1; predicted
Pyy (Peptide YY): listed by NicheNet v1; predicted
Rln3 (Relaxin-3): listed by NicheNet v1; predicted
Saa1 (Serum amyloid A-1 protein): listed by NicheNet v1; predicted
Sphingosine 1-phosphate: listed by MEBOCOST; metabolite receptor; PMID 28943478
Sst (Somatostatin): listed by NicheNet v1; predicted

Receptor: S1pr3
Protein name: Sphingosine 1-phosphate receptor 3